Pathway figure: Phytomelatonin receptor 1-mediated signaling in plant growth and stress response
Paper: The role of phytomelatonin receptor 1-mediated signaling in plant growth and stress response. Dawood Khan, et al. Front Plant Sci. 2023;14:1142753. PMC10036441, F1

Caption: Biosynthesis and metabolism of phytomelatonin in plants. The major pathway of phytomelatonin synthesis is indicated by solid blue arrows, whereas the alternative pathway is indicated by solid black arrows. The phytomelatonin metabolism pathway is marked by dashed arrows. All enzymes in these pathways are indicated in red. TDC, tryptophan decarboxylase; TPH, tryptophan-5-hydroxylase; T5H, tryptamine-5-hydroxylase; SNAT, serotonin N-acetyltransferase; AANAT, aralkylamine-N-acetyltransferase; ASMT, N-acetylserotonin methyltransferase; COMT, caffeic acid O-methyltransferase; ASDAC, N-acetylserotonin deacetylase; AADC, aromatic-l-amino acid decarboxylase; M2H, melatonin 2-hydroxylase; M3H, melatonin 3-hydroxylase; AMK, N-acetyl-5-methoxykynuramine; AFMK, N 1-acetyl-N 2-formyl-5-methoxyaminourea; IDO, indoleamine 2,3-dioxygenase; 2-OHM, 2-hydroxymelatonin; 3-OHM, cyclic 3-hydroxymelatonin.
